Relations of Homo sapiens SULF1 in Comparative Toxicogenomics Database, through Pathway Commons
This database curates links between chemicals and genes. Its gene-to-gene pairs are inferred by rule, often only because both genes are linked to the same chemical, so the cited papers may not show a direct effect.

SULF1 controls expression of ACTA2 [PMID 29673857]; BIRC3 [PMID 29673857]; CCND1 [PMID 29673857]; COL1A1 [PMID 29673857]; IL24 [PMID 29673857]; JUN [PMID 29673857]; MMP1 [PMID 29673857]; SERPINE1 [PMID 29673857]; VEGFA [PMID 29673857].
SULF1 has its expression controlled by INS [PMID 28628672]; NOG [PMID 27188386]; PIK3CA [PMID 20453058].
SULF1 is affected by 17beta-estradiol [PMID 19619570, 20823114, 21185374, 31614463, 32622090]; 2,3,7,8-tetrachlorodibenzodioxine [PMID 19619570]; 3-Nitrobenzanthrone [PMID 34036453]; 3-isobutyl-1-methyl-7H-xanthine [PMID 28628672]; 4,4'-sulfonyldiphenol [PMID 28628672, 31601247]; 5-azacytidine [PMID 20823114]; Arsenic [PMID 25304211]; Arsenic Trioxide [PMID 15725085, 26705709]; CGP 52608 [PMID 28238834]; Copper [PMID 24690739]; Dasatinib [PMID 20579391]; Resveratrol [PMID 19167446]; Selenium [PMID 19244175]; aflatoxin B1 [PMID 27153756, 30157460]; all-trans-retinoic acid [PMID 21934132]; benzo[a]pyrene [PMID 27901495, 30157460]; bisphenol A [PMID 25181051, 29275510, 30951980, 32156529]; bisphenol F [PMID 31601247]; bucladesine [PMID 20823114]; coumestrol [PMID 19167446]; crocidolite asbestos [PMID 25351596]; curcumin [PMID 21594647]; cyclosporin A [PMID 20106945, 27989131]; deguelin [PMID 33512557]; deoxynivalenol [PMID 31863870, 35307453].
SULF1 is affected by dexamethasone [PMID 25047013, 28628672]; disodium selenite [PMID 18175754]; disulfiram [PMID 24690739]; dorsomorphin [PMID 27188386]; doxorubicin [PMID 29803840]; entinostat [PMID 26272509, 27188386]; formaldehyde [PMID 28937961]; fulvestrant [PMID 31601247]; indometacin [PMID 28628672]; medroxyprogesterone acetate [PMID 20823114]; mercury dibromide [PMID 26272509, 27188386]; methylmercury chloride [PMID 23179753, 26272509, 28001369]; nickel sulfate [PMID 22714537]; p-chloromercuribenzoic acid [PMID 26272509, 27188386]; phenylmercury acetate [PMID 27188386]; picoxystrobin [PMID 33512557]; rotenone [PMID 29955902]; silicon dioxide [PMID 22300531, 23806026, 25351596, 29673857]; sodium arsenite [PMID 29361514, 34032870, 37682722]; sunitinib [PMID 31533062]; testosterone [PMID 33359661]; triadimefon [PMID 26705709]; trichostatin A [PMID 24935251, 26272509, 27188386]; valproic acid [PMID 21427059, 23179753, 24383497, 24896083, 25979313, 26272509 and 2 more].
SULF1 is in a complex with RORA.